Reactions and enzymes of one metabolic pathway
1. L-phenylalanine + N10-formyltetrahydrofolate + dioxygen = 4a-hydroxy-N10-formyltetrahydrofolate + L-tyrosine
   enzyme: phenylalanine 4-monooxygenase (EC 1.14.16.1) [Homo sapiens PAH; Mus musculus Pah]
   note: natural substrates
   ids: MetaCyc RXN-13907
2. N10-formyltetrahydrofolate + NAD+ = N10-formyl-7,8-dihydrofolate + NADH + H+
   enzyme: 6,7-dihydropteridine reductase (EC 1.5.1.34) [Homo sapiens QDPR; Mus musculus Qdpr; Escherichia coli K-12 nfsB]
   note: natural substrates
   ids: MetaCyc RXN-13909
3. 4a-hydroxy-N10-formyltetrahydrofolate = N10-formyl-7,8-dihydrofolate + H2O
   enzyme: 4a-hydroxytetrahydrobiopterin dehydratase (EC 4.2.1.96) [Homo sapiens PCBD2, PCBD1; Mus musculus Pcbd2, Pcbd1; Saccharomyces cerevisiae S288C YHL018W; Arabidopsis thaliana ATP1, PDL2]
   note: natural substrates
   ids: MetaCyc RXN-13908
Gene names in square brackets are Swiss-Prot proteins with that EC number.

Pathway: L-phenylalanine degradation V (MetaCyc pathway; reactions matched in BKMS-react)